Pathway figure: An illustration of potential mechanisms in injury-induced vascular intimal hyperplasia is depicted
Paper: Cathepsin L Promotes Vascular Intimal Hyperplasia after Arterial Injury. Jingjing Cai, et al. Mol Med. 2017;23:92-100. PMC5468173, F4
Text mining of the figure suggests these Homo sapiens genes: TLR4, MYD88, CAT

Caption: An illustration of potential mechanisms in injury-induced vascular intimal hyperplasia is depicted. We propose that IH is driven, in part, by TLR4 -MyD88 signaling on macrophages and cathepsin L pathway responding to injured and stressed cells in the vessel wall. SQV can be a potential therapeutic drug to inhibit cathepsin L activity and IH. For detailed discussion of the pathways, please see the text. (+ indicates stimulatory effect; —| indicates inhibitory effect)
